Relations of Homo sapiens OR4K2 in Comparative Toxicogenomics Database, through Pathway Commons

OR4K2 is affected by aflatoxin B1 [PMID 27153756]; benzo[a]pyrene [PMID 27901495]; disodium selenite [PMID 18175754]; nickel atom [PMID 23195993].